Target: Maxi Cl-
Class: ion channel
Family: Maxi chloride channel

Ligands:
- Endogenous: arachidonic acid (channel blocker, non-selective; human)
- Approved drug: chlorpromazine (activator, non-selective; human)
- Approved drug: tamoxifen (activator, non-selective; human)
- Approved drug: toremifene (activator, non-selective; human)
- Approved drug: triflupromazine (activator, non-selective; human)
- GTPγS (activator, non-selective; human)
- DIDS (channel blocker, non-selective; pIC50 4.4; human; PMID 20830208)
- Gd3+ (channel blocker, non-selective; human)
- NPPB (channel blocker, non-selective; pIC50 3.8; human; PMID 20830208)
- SITS (channel blocker, non-selective; human)
- Zn2+ (channel blocker, non-selective; pIC50 4.3; human; PMID 18658230)
- diphenylamine-2-carboxylic acid (channel blocker, non-selective; human)